Growth factors/hotmones
Signalling relations curated in SPIKE. Organism: Homo sapiens.

- Family with members: EPO, GH1, GH2, PRL, TPO